Reaction: H(+) (MNXM1) + O2 (MNXM735438) + NADPH (MNXM738702) + cyclosporin A metabolite M1 (MNXM744616) = NADP(+) (MNXM5) + AM19 (cyclosporine) (MNXM744604) + H2O (WATER)
Mass and charge balanced.
Compounds:
- H(+) (MNXM1; mnx:PROTON), H, charge 1, SMILES [H+]
- O2 (MNXM735438; chebi:15379), O2, charge 0, SMILES O=O
- NADPH (MNXM738702; chebi:57783), C21H26N7O17P3, charge -4, SMILES NC(=O)C1=CN([C@@H]2O[C@H](COP(=O)([O-])OP(=O)([O-])OC[C@H]3O[C@@H](N4C=NC5=C4N=CN=C5N)[C@H](OP(=O)([O-])[O-])[C@@H]3O)[C@@H](O)[C@H]2O)C=CC1
- cyclosporin A metabolite M1 (MNXM744616; chebi:140152), C62H111N11O13, charge 0, SMILES C/C=C/C[C@@H](C)[C@@H](O)[C@H]1C(=O)N[C@@H](CC)C(=O)N(C)CC(=O)N(C)[C@@H](CC(C)C)C(=O)N[C@@H](C(C)C)C(=O)N(C)[C@@H](CC(C)C)C(=O)N[C@@H](C)C(=O)N[C@H](C)C(=O)N(C)[C@@H](CC(C)(C)O)C(=O)N(C)[C@@H](CC(C)C)C(=O)N(C)[C@@H](C(C)C)C(=O)N1C
- NADP(+) (MNXM5; chebi:58349), C21H25N7O17P3, charge -3, SMILES NC(=O)C1=CC=C[N+]([C@@H]2O[C@H](COP(=O)([O-])OP(=O)([O-])OC[C@H]3O[C@@H](N4C=NC5=C4N=CN=C5N)[C@H](OP(=O)([O-])[O-])[C@@H]3O)[C@@H](O)[C@H]2O)=C1
- AM19 (cyclosporine) (MNXM744604; biggM:am19cs), C62H111N11O14, charge 0, SMILES CCC1NC(=O)C(C(O)C(C)C/C=C/CO)N(C)C(=O)C(C(C)C)N(C)C(=O)C(CC(C)C)N(C)C(=O)C(CC(C)CO)N(C)C(=O)C(C)NC(=O)C(C)NC(=O)C(CC(C)C)N(C)C(=O)C(C(C)C)NC(=O)C(CC(C)C)N(C)C(=O)CN(C)C1=O
- H2O (WATER; mnx:WATER), H2O, charge 0, SMILES [H]O[H]

The same reaction in each source database:
- BiGG: H2O H2O + Nicotinamide adenine dinucleotide phosphate + AM19 (cyclosporine) = H+ + Nicotinamide adenine dinucleotide phosphate - reduced + O2 O2 + AM9 (cyclosporine)

Names: Oxidation of AM9 to AM19 (cyclosporine) in hepatocytes

Source identifiers: BiGG AM19CShr
MetaNetX MNXR154601
